Reaction: O2 + 2 1-Nitrohexane <-> 2 Nitrite + 2 Hexanal (SABIO-RK)
MetaNetX Reaction: MNXR133908

Neurospora crassa: nitronate monooxygenase (EC 1.13.12.16), ncd-2 (Q01284). Source: Involvement of a flavosemiquinone in the enzymatic oxidation of nitroalkanes catalyzed by 2-nitropropane dioxygenase (PMID 15582992).
  1-Nitrohexane + O2 => Hexanal + Nitrite
  1-Nitrohexane + O2 => Nitrite + Hexanal; rate law Sequential; recombinant; pH 8, 30 °C; Ki(1-Nitrohexane) 0.03 ± 0.001 M, kcat/Km(O2) 7e+05 ± 1e+05 M^-1 s^-1, Km(1-Nitrohexane) 0.0008 ± 0.0001 M, kcat/Km(1-Nitrohexane) 2100 ± 50 M^-1 s^-1, kcat 1.7 ± 0.1 s^-1, Km(O2) 2.4e-06 ± 1e-07 M
  O2 + 1-Nitrohexane => Hexanal + Nitrite; rate law Michaelis-Menten; recombinant; pH 8, 30 °C; Km(1-Nitrohexane) 0.0014 ± 0.0001 M, kcat 1.5 ± 0.1 s^-1, kcat/Km(1-Nitrohexane) 1100 ± 100 M^-1 s^-1